# BDP_2131 regulon

Organism: Bifidobacterium dentium Bd1
Source: RegPrecise 3
Regulator type: Transcription factor
Size: 7 genes in 4 operons
Method: comparative genomics reconstruction; positions are relative to the first gene's start codon

Regulated operons:
- BDP_2131. Sites: TTTTGA-(6)-CCGAAA at -204 (score 6); ATCCGA-(6)-TCGAAA at -194 (score 6.8). Genes: BDP_2131: Transcriptional regulator, LacI family.
- BDP_2162. Site: TTGCGA-(6)-TCGAAC at -80 (score 6.5). Genes: BDP_2162: Transcriptional regulator, LacI family.
- BDP_2161-BDP_2160-BDP_2159-agl1. Sites: TATCGA-(7)-TCGAAA at -119 (score 8); TGTCGA-(6)-TTGAAA at -108 (score 7). Genes: BDP_2161: ABC transporter, substrate-binding protein; BDP_2160: ABC-type sugar transport systems, permease components; BDP_2159: ABC-type sugar transport systems, permease components; agl1 (BDP_2158): Glycoside hydrolase, family 31.
- BDP_2130. Sites: TGTCGA-(6)-TCGAAA at -221 (score 7.9); TGTCGA-(6)-TCGACA at -211 (score 7). Genes: BDP_2130: Extracellular solute-binding protein, family 1.

Biological process: Carbohydrate metabolism
Regulator family: LacI
Regulator locus tag: BDP_2131, BDP_2162
Regulog: BDP_2131 - Bifidobacteriaceae
